Reaction: 2 H(+) + an unsaturated pectate trisaccharide = 4-(4-Deoxy-alpha-D-gluc-4-enuronosyl)-D-galacturonate + 5-dehydro-4-deoxy-D-glucuronate
Mass and charge balanced.
Compounds:
- H(+) (MNXM1; mnx:PROTON), H, charge 1, SMILES [H+]
- an unsaturated pectate trisaccharide (MNXM22175; metacycM:CPD-17706), C18H21O18, charge -3, SMILES O=C([O-])C1=C[C@H](O)[C@@H](O)[C@@H](O[C@@H]2[C@H](O)[C@@H](O)[C@@H](O[C@@H]3[C@H](O)[C@@H](O)[C@@H](O)O[C@@H]3C(=O)[O-])O[C@@H]2C(=O)[O-])O1
- 4-(4-Deoxy-alpha-D-gluc-4-enuronosyl)-D-galacturonate (MNXM2081; keggC:C06118), C12H16O12, charge 0, SMILES O=C(O)C1=C[C@H](O)[C@@H](O)[C@@H](O[C@@H]2[C@H](O)[C@@H](O)[C@H](O)O[C@@H]2C(=O)O)O1
- 5-dehydro-4-deoxy-D-glucuronate (MNXM729033; chebi:17117), C6H7O6, charge -1, SMILES O=C[C@H](O)[C@@H](O)CC(=O)C(=O)[O-]

The same reaction in each source database:
- ModelSEED: delta4,5-unsaturated trigalacturonate = 4-(4-Deoxy-alpha-D-gluc-4-enuronosyl)-D-galacturonate + 5-keto-4-deoxyuronate

Names: delta4,5-unsaturated trigalacturonate lyase; RXN-11461.c
EC numbers: 4.2.2.-
Source identifiers: ModelSEED rxn21845
MetaNetX MNXR176051
